The CDC50 P-type ATPase Lipid Flippase Subunit (CDC50) Family (TC 8.A.27)

Transporter Classification Database family. Class 8: Accessory Factors Involved in Transport; subclass 8.A: Auxiliary transport proteins.

The first characterized member of the phospholipid importer β-subunit of phospholipid-translocating P-type ATPases is the Lem3 (ligand-effect modulator 3) (YNL323W) protein of Saccharomyces cerevisiae defined as the PLI-β family (Hanson et al., 2003). This protein was reported to be responsible for the import of alkylphosphocholine drugs such as edelfosine and miltefosine which have been used in the treatment of protozoal and fungal diseases, particularly leishmaniasis. Mutational loss of Lem3 results in poor uptake of these drugs as well as of fluorescent, short chain, 7-nitrobenz-2-oxo-1,3-diazol-4-yl (NBD)-labeled phosphatidylcholine and NBD-phosphatidylethanolamine. Phosphatidylserine transport appeared to be normal in a lem3 mutant. Lem3 is the prototype for a large family of eukaryotic proteins found in animals, plants, fungi, slime molds, ciliates and protozoans but not in prokaryotes. Lem3 (414 aas) has 2 putative TMSs at residues 74-95 and 373-394 and is homologous to the putative S. cerevisiae cell division protein, Cdc50 (391 aas; P25656) and an uncharacterized paralogue, Ynr048w of 393 aas; P53740. Lem3 serves as the β-subunit for both Dnf1 (3.A.3.8.4) and Dnf2 (3.A.3.8.5), two phospholipid flipping P-type ATPases in S. cerevisiae (Riekhof and Voelker, 2006). These proteins may generally be β-subunits of phospholipid-translocating P-type ATPases (Lenoir et al., 2009). The beta-subunit, CDC50A or TMEM30a, allows the stable expression, assembly, subcellular localization, and lipid transport activity of the P4-ATPase ATP8A2 (Coleman and Molday, 2011). Loss of Tmem30a in human RBCs results in dendritic sprouting of rod bipolar cells, increased astrogliosis and RBC death. Thus, Tmem30a plays an essental role in retinal bipolar cells (Yang et al. 2019). TMEM30A loss-of-function mutations drive lymphomagenesis and confer therapeutically exploitable vulnerability in B-cell lymphoma (Ennishi et al. 2020). Cdc50 or TMEM30 is a family of conserved eukaryotic proteins that interact with P4-ATPases (phospholipid translocases). Cdc50 association is essential for endoplasmic reticular export of P4-ATPases and proper translocase activity. García-Sánchez et al. 2014 analysed the role of Leishmania infantum LiRos3, the Cdc50 subunit of the P4-ATPase miltefosine transporter (LiMT), on trafficking and complex functionality using site-directed mutagenesis and domain substitution. They identified 22 invariant residues in the Cdc50 proteins from L. infantum, human and yeast. Seven of these residues are found in the extracellular domain of LiRos3, the conservation of which is critical for ensuring that LiMT arrives at the plasma membrane. The substitution of other invariant residues affected complex trafficking to a lesser extent. Invariant residues located in the N-terminal cytosolic domain play a role in transport activity. Partial N-glycosylation of LiRos3 reduced miltefosine transport, and total N-deglycosylation completely inhibited LiMT trafficking to the plasma membrane. One of the N-glycosylation residues proved to be invariant amoung members of the Cdc50 family. The transmembrane and exoplasmic domains are not interchangeable with the other two L. infantum Cdc50 proteins to maintain LiMT interaction. These findings indicate that both invariant and N-glycosylated residues of LiRos3 are involved in LiMT trafficking and transport activity (βGarcía-Sánchez et al. 2014). A fluorescence-based flippase assay monitors lipid transport by Drs2-Cdc50 (Van Der Linden et al. 2025).